EC 4.2.1.161: bisanhydrobacterioruberin hydratase

Other names: C50 carotenoid 2'',3''-hydratase
Class: Lyases (EC 4.-.-.-) > Carbon-oxygen lyases (EC 4.2.-.-) > Hydro-lyases (EC 4.2.1.-)
Reaction catalysed:
- bacterioruberin = bisanhydrobacterioruberin + 2 H2O
Rhea reactions: bacterioruberin = bisanhydrobacterioruberin + 2 H2O (RHEA:38375)
Comments:
- The enzyme, isolated from the archaeon Haloarcula japonica, is involved in the biosynthesis of the C50 carotenoid bacterioruberin.
- In this pathway it catalyzes the introduction of hydroxyl groups to C3'' and C3''' of bisanhydrobacterioruberin to generate bacterioruberin.
Pathways recorded on its proteins:
- Carotenoid biosynthesis (1)

Swiss-Prot proteins (1 in 1 organisms):
- Haloarcula japonica (strain ATCC 49778 / DSM 6131 / JCM 7785 / NBRC 101032 / NCIMB 13157 / TR-1): cruF (A0A0A1GNF2)
